EC 2.1.1.91: isobutyraldoxime O-methyltransferase (BRENDA)
Reaction: S-adenosyl-L-methionine + 2-methylpropanal oxime = S-adenosyl-L-homocysteine + 2-methylpropanal O-methyloxime
Class: Transferases > Transferring one-carbon groups > Methyltransferases
Synonyms: aldoxime methyltransferase, methyltransferase, aldoxime O-, S-adenosylmethionine:aldoxime O-methyltransferase

Protein in Pseudomonas sp.: N.C.I.B. 11652 [Harper 1985]
Substrates and products in Pseudomonas sp.: 2-methylbutyraldoxime + S-adenosyl-L-methionine -> 2-methylbutyraldoxime methyl ether + S-adenosyl-L-homocysteine (highest activity) [Harper 1985]; 3-methylbutyraldoxime + S-adenosyl-L-methionine -> 3-methylbutyraldoxime methyl ether + S-adenosyl-L-homocysteine [Harper 1985]; isobutyraldoxime + S-adenosyl-L-methionine -> isobutyraldoxime methyl ether + S-adenosyl-L-homocysteine [Harper 1985]; methacrylaldoxime + S-adenosyl-L-methionine -> methacrylaldoxime methyl ether + S-adenosyl-L-homocysteine [Harper 1985]; no reaction with n-hexanaldoxime, benzaldoxime, 2-butoxime [Harper 1985]; n-butyraldoxime + S-adenosyl-L-methionine -> n-butyraldoxime methyl ether + S-adenosyl-L-homocysteine [Harper 1985]; n-pentanaldoxime + S-adenosyl-L-methionine -> n-pentanaldoxime methyl ether + S-adenosyl-L-homocysteine [Harper 1985]; n-propionaldoxime + S-adenosyl-L-methionine -> n-propionaldoxime methyl ether + S-adenosyl-L-homocysteine [Harper 1985]
Metals and ions in Pseudomonas sp.: Mg2+ has no significant effect [Harper 1985]
Activators (+) in Pseudomonas sp.: requires thiol-protecting agents for activity [Harper 1985]
Inhibitors (-) in Pseudomonas sp.: Ag2+ (100% inhibition at 1 mM) [Harper 1985]; Hg2+ (100% inhibition at 0.05 mM) [Harper 1985]; iodoacetamide (55% inhibition at 0.5 mM) [Harper 1985]; EDTA and Mg2+ are not inhibitory [Harper 1985]; N-ethylmaleimide (56% inhibition at 0.05 mM) [Harper 1985]; Phenylmercuriacetate (95% inhibition at 0.025 mM) [Harper 1985]; S-adenosyl-L-homocysteine (competitive inhibition) [Harper 1985]
Ki in Pseudomonas sp.: 0.027 mM for S-adenosyl-L-homocysteine [Harper 1985]
KM in Pseudomonas sp.: 0.14 mM for 2-Methylbutyraldoxime [Harper 1985]; 0.15 mM for S-adenosyl-L-methionine [Harper 1985]; 0.16 mM for 3-Methylbutyraldoxime [Harper 1985]; 0.24-0.27 mM for Isobutyraldoxime [Harper 1985]; 0.67 mM for n-Pentanaldoxime [Harper 1985]; 0.98 mM for n-Butyraldoxime [Harper 1985]; 1.11 mM for Methacrylaldoxime [Harper 1985]; 1.54 mM for n-Propionaldoxime [Harper 1985]
Specific activity in Pseudomonas sp.: 247.4 µmol/min/mg [Harper 1985]
Subunits in Pseudomonas sp.: dimer (2 * 37500, SDS-PAGE) [Harper 1985]
Molecular weight in Pseudomonas sp.: 37500 Da (2 * 37500, SDS-PAGE) [Harper 1985]; 84000 Da (gel filtration) [Harper 1985]
pH optimum in Pseudomonas sp.: 10.25 [Harper 1985]
pH range in Pseudomonas sp.: 9-10.4 (less than 50% of maximal activity below pH 9.0, almost no activity above pH 10.4) [Harper 1985]
Temperature optimum in Pseudomonas sp.: 25 °C (assay at) [Harper 1985]
Thermal stability in Pseudomonas sp.: temperature sensitive: 0-3°C are necessary during purification [Harper 1985]; 35 °C (rapid inactivation above) [Harper 1985]
Storage in Pseudomonas sp.: -15°C, 100 mM potassium phosphate buffer, pH 7.5, 5 mM DTT, several months [Harper 1985]; 0°C, (NH4)2SO4-paste has a half life of 10 weeks [Harper 1985]
Oxidation stability in Pseudomonas sp.: labile to O2, thiol-protecting agents are necessary [Harper 1985]
Purification in Pseudomonas sp.: 220fold [Harper 1985]

Protein in Pseudomonas sp. NCIB 11652: N.C.I.B. 11652 [Harper 1985]
Substrates and products in Pseudomonas sp. NCIB 11652: 2-methylbutyraldoxime + S-adenosyl-L-methionine -> 2-methylbutyraldoxime methyl ether + S-adenosyl-L-homocysteine (highest activity) [Harper 1985]; 3-methylbutyraldoxime + S-adenosyl-L-methionine -> 3-methylbutyraldoxime methyl ether + S-adenosyl-L-homocysteine [Harper 1985]; isobutyraldoxime + S-adenosyl-L-methionine -> isobutyraldoxime methyl ether + S-adenosyl-L-homocysteine [Harper 1985]; no reaction with n-hexanaldoxime, benzaldoxime, 2-butoxime [Harper 1985]; n-propionaldoxime + S-adenosyl-L-methionine -> n-propionaldoxime methyl ether + S-adenosyl-L-homocysteine [Harper 1985]

References:
[Harper 1985] Harper, D.B.; Kennedy, J.T. Purification and properties of S-adenosylmethionine: aldoxime O-methyltransferase from Pseudomonas sp. N.C.I.B. 11652 (1985), Biochem. J., 226, 147-153.